SEED subsystem: Programmed frameshift

Peptide chain release factor 2 --
Peptide chain release factor 2 is resposible for terminating translation at UGA codons. When a UGA is encountered, the ribosome stalls, because there is no appropriate tRNA. Release factor 2 can mimic the tRNA, leading to the release of the peptide from the tRNA.

Peptide chain release factor 2 unshifted fragment --
In most organisms, the release factor 2 gene has in inframe UGA stop codon about 25 codons from the start of translation. If there is sufficent release factor 2, translation stops at this point, releasing a short peptide: "Peptide chain release factor 2 unshifted fragment". Not all of these are currently annotated.

If there is not sufficient release factor 2, the ribosome can slip forward one nucleotide, sliding from the UGA to a GAN (usually GAC, encoding Asp) codon and then continuing to produce the full protein. The amino acid before the stop is most often a CUU Leu codon. One other common (but not universal) feature of the frame shifting site is a strong ribosome binding site (but no corresponding start codon).

programmed frameshift-containing --
The release factor 2 genes that include an inframe stop codon are indicated by the additional role "programmed frameshift-containing". This annotation is very nearly comprehensive.

Mycoplasmas use UGA as a second codon for tryptophan. Almost as if planned, they do not have release factor 2.